Anp32e (MGI:MGI:1913721)
Organism: Mus musculus
Type: Gene Ontology causal activity model

Annotated activities:
- Anp32e has phosphatase inhibitor activity [direct assay: PMID 11430900]
Other statements:
- Anp32e (located in cytoplasm (part of cerebellum granule cell layer; part of granule cell)) [direct assay: PMID 11430900]
- Anp32e (located in cytoplasmic vesicle (part of Purkinje cell; part of cerebellum Purkinje cell layer)) [direct assay: PMID 11430900]
- Anp32e (located in nucleus) [direct assay: PMID 11430900]